Text mining of the figure suggests these Homo sapiens genes: HERC2, ATF2, SOD1, SOD2, GPX1
Text mining of the figure suggests these Mus musculus genes: Herc2, Mp, Atf2, Sod1, Sod2, Gpx1

Caption: Working model of HERC2 function in health and disease. In previous studies, we showed that independently of the ubiquitin ligase activity, HERC2 along with NEURL4, facilitates p53 oligomerisation to promote p53 transcriptional program activation. For example, the target gene p21 regulates the cell cycle and promotes cell cycle arrest. Under conditions of HERC2 deficiency or down-regulation, the transcriptional activation of p53 is impaired due to the compromised p53 oligomerisation process [–]. Now, with data presented in this study, we complement this working model by adding an important function of HERC2 dependent on its ubiquitin ligase activity. Under normal conditions, HERC2 controls C-RAF protein levels by regulating its ubiquitylation and targeting it to proteasomal degradation. Hence, in HERC2-deficient cells, C-RAF protein levels increase, which activates a crosstalk between the C-RAF and MKK3/p38 signalling pathways. Once p38 is activated by phosphorylation, it translocates to the nucleus and activates its target transcription factors (TFs). This eventually activates transcription of genes related to the oxidative stress response such as NFE2L2, SOD1, SOD2 and GPX1, which predisposes cells to an enhanced resistance to oxidative stress. The combination of these effects in the p53/p21 and MKK3/p38 pathways may affect both tumorigenesis and neuronal cell homeostasis
Paper: HERC2 deficiency activates C-RAF/MKK3/p38 signalling pathway altering the cellular response to oxidative stress. Joan Sala-Gaston, et al. Cell Mol Life Sci. 2022;79(11):548. PMC9568463, F8
Pathway figure: HERC2 deficiency activates C-RAF/MKK3/p38 signalling pathway altering the cellular response to oxidative stress
